N-octadecanoyl-1,2-di-(9Z-octadecenoyl)-sn-glycero-3-phosphoethanolamine + H2O = N-octadecanoyl ethanolamine + 1,2-di-(9Z-octadecenoyl)-sn-glycero-3-phosphate + H(+)
Rhea reaction RHEA:45536

Left side:
- N-octadecanoyl-1,2-di-(9Z-octadecenoyl)-sn-glycero-3-phosphoethanolamine [N-stearoyl-1,2-dioleoyl-sn-glycero-3-phosphoethanolamine(1−)]: CHEBI:85292; formula C59H111NO9P, charge -1; SMILES CCCCCCCC/C=C\CCCCCCCC(=O)OC[C@H](COP(=O)([O-])OCCNC(=O)CCCCCCCCCCCCCCCCC)OC(=O)CCCCCCC/C=C\CCCCCCCC
- H2O [water]: CHEBI:15377; formula H2O, charge 0; SMILES O
Right side:
- N-octadecanoyl ethanolamine [N-(octadecanoyl)ethanolamine]: CHEBI:85299; formula C20H41NO2, charge 0; SMILES CCCCCCCCCCCCCCCCCC(=O)NCCO
- 1,2-di-(9Z-octadecenoyl)-sn-glycero-3-phosphate [1,2-dioleoyl-sn-glycero-3-phosphate(2−)]: CHEBI:74546; formula C39H71O8P, charge -2; SMILES CCCCCCCC/C=C\CCCCCCCC(=O)OC[C@H](COP(=O)([O-])[O-])OC(=O)CCCCCCC/C=C\CCCCCCCC
- H(+) [hydron]: CHEBI:15378; formula H, charge 1; SMILES [H+]
Reaction SMILES (left to right): CCCCCCCC/C=C\CCCCCCCC(=O)OC[C@H](COP(=O)([O-])OCCNC(=O)CCCCCCCCCCCCCCCCC)OC(=O)CCCCCCC/C=C\CCCCCCCC.[H]O[H]>>CCCCCCCCCCCCCCCCCC(=O)NCCO.CCCCCCCC/C=C\CCCCCCCC(=O)OC[C@H](COP(=O)([O-])[O-])OC(=O)CCCCCCC/C=C\CCCCCCCC.[H+]
Status: approved, chemically balanced.
Gene Ontology function: GO:0070290 N-acylphosphatidylethanolamine-specific phospholipase D activity
Specific form of: an N-acyl-1,2-diacyl-sn-glycero-3-phosphoethanolamine + H2O = an N-acylethanolamine + a 1,2-diacyl-sn-glycero-3-phosphate + H(+) (RHEA:33159)

Enzymes curated in Swiss-Prot (5 proteins, 5 organisms):
- Mus musculus (Mouse): Napepld, N-acyl-phosphatidylethanolamine-hydrolyzing phospholipase D (Q8BH82; physiological direction left-to-right; experimental; PMID:14634025)
- Rattus norvegicus (Rat): Napepld, N-acyl-phosphatidylethanolamine-hydrolyzing phospholipase D (Q769K2; physiological direction left-to-right; experimental; PMID:16527816, PMID:17655883)
- Bos taurus (Bovine): NAPEPLD, N-acyl-phosphatidylethanolamine-hydrolyzing phospholipase D (Q58CN9; physiological direction left-to-right; by similarity)
- Homo sapiens (Human): NAPEPLD, N-acyl-phosphatidylethanolamine-hydrolyzing phospholipase D (Q6IQ20; physiological direction left-to-right; by similarity)
- Pongo abelii (Sumatran orangutan) (Pongo pygmaeus abelii): NAPEPLD, N-acyl-phosphatidylethanolamine-hydrolyzing phospholipase D (Q5RCU3; physiological direction left-to-right; by similarity)

Literature: PMID:14634025, PMID:17655883, PMID:16527816
